Caption: Simplified biosynthetic pathway and the main intermediates for production of non-native chemicals in yeasts. The values in the boxes represent the production titer obtained by engineered S. cerevisiae, Y. lipolytica and E. coli (from left to right). N/A, not available; DAHP, 3-Deoxy-D-arabinoheptulosonate 7-phosphate; Phe, Phenylalanine; Tyr, Tyrosine; TAL, Triacetic acid lactone; PHB, Polyhydroxybutyrate; IPP, Isopentenyl pyrophosphate; DMAPP, Dimethylallyl pyrophosphate; GPP, Geranyl pyrophosphate; FPP, Farnesyl pyrophosphate; GGPP, Geranylgeranyl diphosphate.
Paper: Current Challenges and Opportunities in Non-native Chemical Production by Engineered Yeasts. Jiwon Kim, et al. Front Bioeng Biotechnol. 2020;8:594061. PMC7767886, F1
Pathway figure: Simplified biosynthetic pathway and the main intermediates for production of non-native chemicals in yeasts
